EC 1.2.99.10: 4,4'-diapolycopenoate synthase (BRENDA)
Reaction: 4,4'-diapolycopen-4-al + H2O + acceptor = 4,4'-diapolycopen-4-oate + reduced acceptor
Class: Oxidoreductases > Acting on the aldehyde or oxo group of donors > With unknown physiological acceptors
Synonyms: 4,4'-diapolycopene aldehyde oxidase, ALD, CrtN2, CrtNb, crtNc
BRENDA pathways: C30 carotenoid biosynthesis
MetaCyc pathways: 4,4'-diapolycopenedioate biosynthesis

Protein:
- ald (Q4VKV0); Methylomonas sp. [Tao 2005a]
- crtNb (Q4VKU9); Methylomonas sp. 16a [Tao 2005b]
- crtNc (P0DPE9); Metabacillus indicus [Steiger 2015]
- crtNc (P0DPF0); Cytobacillus firmus [Steiger 2015]

Natural substrates and products:
- 4,4'-diapolycopen-4-al + H2O + acceptor -> 4,4'-diapolycopen-4-oate + reduced acceptor; Metabacillus indicus, Cytobacillus firmus [Steiger 2015]
- 4,4'-diapolycopene-4,4'-dial + H2O + acceptor -> 4,4'-diapolycopene-4,4'-dioate + reduced acceptor; Metabacillus indicus, Cytobacillus firmus [Steiger 2015]

Substrates and products:
- the enzyme has moderate to low activity on neurosporene and lycopene and no activity on beta-carotene or zeta-carotene; Methylomonas sp. 16a [Tao 2005b]
- 4,4'-diapolycopene + H2O + acceptor -> 4,4'-diapolycopene-4,4'-dial + reduced acceptor; Methylomonas sp. 16a [Tao 2005b]
- 4,4'-diaponeurosporen-4,4'-dial + acceptor -> 4,4'-diaponeurosporene-4,4'-dioic acid + reduced acceptor (4,4'-diaponeurosporen-4,4'-dial is a dark-reddish purple pigment; product: product is a pink pigment with absorption maxima at 465, 490, and 519 nm); Methylomonas sp. [Tao 2005a]
- 4,4'-diaponeurosporene + H2O + acceptor -> 4,4'-diaponeurosporen-4-al + reduced acceptor (high activity); Methylomonas sp. 16a [Tao 2005b]

Function:
- physiological function (coexpression of the crtN ald crtNb gene cluster from Methylomonas sp. with Staphylococcus aureus crtM in Escherichia coli results in synthesis of 4,4'-diaponeurosporene-4,4'-dioic acid as a pink pigment); Methylomonas sp. [Tao 2005a]

Cloning:
- expressed in Escherichia coli BL21(DE3) cells; Methylomonas sp. 16a, Metabacillus indicus, Cytobacillus firmus [Tao 2005b, Steiger 2015]

Names used:
- 4,4'-diapolycopene aldehyde oxidase; Metabacillus indicus, Cytobacillus firmus [Steiger 2015]
- ALD; Methylomonas sp. [Tao 2005a]
- CrtN2; Methylomonas sp. 16a [Tao 2005b]
- CrtNb; Methylomonas sp. 16a [Tao 2005b]
- crtNc; Metabacillus indicus, Cytobacillus firmus [Steiger 2015]

References:
[Tao 2005a] Tao, L.; Schenzle, A.; Odom, J.; Cheng, Q. Novel carotenoid oxidase involved in biosynthesis of 4,4'-diapolycopene dialdehyde (2005), Appl. Environ. Microbiol., 71, 3294-3301.
[Tao 2005b] Tao, L.; Schenzle, A.; Odom, J.; Cheng, Q. Novel carotenoid oxidase involved in biosynthesis of 4,4'-diapolycopene dialdehyde (2005), Appl. Environ. Microbiol., 71, 3294-3301 .
[Steiger 2015] Steiger, S.; Perez-Fons, L.; Cutting, S.M.; Fraser, P.D.; Sandmann, G.; Microbiology 161, 194-202 (2015) View publication on PubMed Annotation and functional assignment of the genes for the C30 carotenoid pathways from the genomes of two bacteria Bacillus indicus and Bacillus firmus